MNXR202508: reaction in the MetaNetX namespace

Reaction: reduced [NADPH--hemoprotein reductase] + hexadecane + O2 = oxidized [NADPH--hemoprotein reductase] + 9-hexadecanol + H2O
Not balanced or not checked.
Compounds:
- reduced [NADPH--hemoprotein reductase] (MNXM1090405; rheaG:11964)
- hexadecane (MNXM724803; chebi:45296), C16H34, charge 0, SMILES CCCCCCCCCCCCCCCC
- O2 (MNXM735438; chebi:15379), O2, charge 0, SMILES O=O
- oxidized [NADPH--hemoprotein reductase] (MNXM1090406; rheaG:11965)
- 9-hexadecanol (MNXM1379867; chebi:197398), C16H34O, charge 0, SMILES CCCCCCCCC(O)CCCCCCC
- H2O (WATER; mnx:WATER), H2O, charge 0, SMILES [H]O[H]

The same reaction in each source database:
- Rhea 76747: hexadecane + reduced [NADPH--hemoprotein reductase] + O2 = 9-hexadecanol + oxidized [NADPH--hemoprotein reductase] + H2O + H(+)
